5-Oxo-1,2-campholide (cpd01894) in ModelSEED biochemistry

formula C10H14O3, charge 0, mass 182.0; SMILES CC1(C)[C@H]2CC(=O)O[C@]1(C)CC2=O; InChIKey UDJVKSCOEHSXBZ-QUBYGPBYSA-N

Synonyms: ((1R,5R)-1,8,8-trimethyl-2-oxabicyclo[3.2.1]octane-3,6-dione; (+)-5-Oxo-1,2-campholide; (+)-5-oxo-1,2-campholide; (-)-5-oxo-1,2-campholide; (1R,4R)-5-oxo-1,2-campholide; (1S,4S)-5-oxo-1,2-campholide; (1R,5R)-1,8,8-trimethyl-2-oxabicyclo[3.2.1]octane-3,6-dione; (1S,5S)-1,8,8-trimethyl-2-oxabicyclo[3.2.1]octane-3,6-dione

KEGG C02952; MetaCyc +-5-oxo-1-2-campholide, --5-oxo-1-2-campholide, CPD-14063; ChEBI 18130, 66896

Formed in:
- O2 + 2,5-Diketocamphane + Reduced rubredoxin <=> H2O + 5-Oxo-1,2-campholide + Oxidized rubredoxin (rxn06589, EC 1.14.15.2)
- O2 + 2 H+ + 2,5-Diketocamphane + Reduced-Rubredoxins <=> H2O + 5-Oxo-1,2-campholide + Oxidized-Rubredoxins (rxn19250, EC 1.14.15.2)
- NADH + O2 + H+ + 2,5-Diketocamphane => H2O + NAD + 5-Oxo-1,2-campholide (rxn20739, EC 1.14.13.-, 1.14.13.162)
- NADH + O2 + H+ + 3,6-diketocamphane => H2O + NAD + 5-Oxo-1,2-campholide (rxn23343, EC 1.14.13.-)
- O2 + FMNH2 + 3,6-diketocamphane => H2O + FMN + 5-Oxo-1,2-campholide (rxn40971, EC 1.14.14.155)
- O2 + FMNH2 + 2,5-Diketocamphane => H2O + FMN + 5-Oxo-1,2-campholide (rxn43043, EC 1.14.14.108)
Consumed in:
- 5-Oxo-1,2-campholide => H+ + 2-Oxo-delta3-4,5,5-trimethylcyclopentenylacetate (rxn20740)